3C-like-protease (cpd22091) in ModelSEED biochemistry

Synonyms: a 3C-like protease

MetaCyc 3C-like-protease

Formed in:
- Norovirus-ORF1 <=> 3C-like-protease + NTPase + Protein-p22 + Protein-p48 + RNA-directed-RNA-polymerase (rxn18130, EC 3.4.22.66)
- H2O + Norovirus-ORF1 <=> 3C-like-protease + NTPase + Protein-p22 + Protein-p48 + RNA-directed-RNA-polymerase (rxn46562, EC 3.4.22.66)